ASB11 (Homo sapiens): relations recorded in Comparative Toxicogenomics Database
Pathway Commons computed the links between genes from records about chemicals. Many just mean that two genes share a chemical or a treatment in the cited papers.

ASB11 has its state changed by ABCC1 [PMID 12018890, 23052202, 26598702]; AQP9 [PMID 15336539, 16968895, 19100828, 23563754, 25953102, 26598702]; CSF3 [PMID 22940758, 26598702]; SLC2A1 [PMID 17064664, 26598702].
ASB11 is affected by Arsenic Trioxide [PMID 26598702]; aflatoxin B1 [PMID 30157460]; benzo[a]pyrene [PMID 22316170, 27195522, 27901495]; clothianidin [PMID 31626844]; doxorubicin [PMID 29803840, 30031762]; sunitinib [PMID 31533062].